Pathway figure: Simplified biosynthesis pathway for the carotenoids (boxed) that significantly accumulate in Synechocystis sp
Paper: Increased Production of Zeaxanthin and Other Pigments by Application of Genetic Engineering Techniques  to Synechocystis sp. Strain PCC 6803. Delphine Lagarde, et al. Appl Environ Microbiol. 2000 Jan;66(1):64-72. PMC91786, F1

Caption: Simplified biosynthesis pathway for the carotenoids (boxed) that significantly accumulate in Synechocystis sp. strain PCC 6803. Gene names for biosynthetic enzymes that have been identified in the genome are in parentheses next to the enzymes that they encode. Arrowheads indicate pathways that remain hypothetical. DMAPP, dimethylallyl diphosphate; GGPP, geranylgeranyl diphosphate.
